Possible Homo sapiens genes, matched automatically to the figure's text: NTRK2, SLC6A4, ADCY1, ADCY2, ADCY3, ADCY4, ADCY5, ADCY6, ADCY7, ADCY8, ADCY9, ADCY10, KRAS, HRAS, NRAS, ZHX2, ARAF, BRAF, RAF1, ATP8A2, MAP2K7, MAP2K1, MAP2K2, PRKAR1A, PRKAR1B, PRKAR2A, PRKAR2B, PRKACA, PRKACB, PRKACG, CREB1, CREB3, CREB5, CREB3L1, CREB3L2, CREB3L3, CREB3L4, CREM, ATF1, ATF2, CAMP

Caption: The effect of caffeine on molecular pathways and neurotransmitters. In the absence of caffeine, adenosine acts as an inhibitory modulator of neuronal activity. Adenosine binds to its presynaptic receptor to inhibit the release of neurotransmitters including dopamine, serotonin and glutamate. It also binds to its postsynaptic receptor to disrupt the interaction of dopamine and serotonin with their receptors. Dopamine, serotonin and glutamate induce neuronal signal transduction and inhibit neuronal function. Caffeine abrogates the interaction of adenosine with its presynaptic and postsynaptic receptors, promoting the release of dopamine, serotonin and glutamate and enhances the interaction of dopamine and serotonin with their postsynaptic receptors to increase neuron activity and functions. Caffeine abolishes the inhibitory effects of adenosine on dopaminergic pathway, increasing dopaminergic inputs on mesocorticolimbic structures and promoting human psychomotor activity
Paper: Genetic susceptibility to caffeine intake and metabolism: a systematic review. Jazreel Ju-Li Low, et al. J Transl Med. 2024;22(NA). PMC11515775, F3
Pathway figure: Effect of caffeine on molecular pathways and neurotransmitters
